MNXR197936: S-adenosyl-L-methionine:(RS)-norcoclaurine 6-O-methyltransferase

Reaction: S-adenosyl-L-homocysteine + coclaurine + H(+) = S-adenosyl-L-methionine + norcoclaurine
Mass and charge balanced.
Compounds:
- S-adenosyl-L-homocysteine (MNXM1102167; chebi:57856), C14H20N6O5S, charge 0, SMILES NC1=NC=NC2=C1N=CN2[C@@H]1O[C@H](CSCC[C@H]([NH3+])C(=O)[O-])[C@@H](O)[C@H]1O
- coclaurine (MNXM1370977; chebi:58481), C17H20NO3, charge 1, SMILES COC1=CC2=C(C=C1O)C(CC1=CC=C(O)C=C1)[NH2+]CC2
- H(+) (MNXM1; mnx:PROTON), H, charge 1, SMILES [H+]
- S-adenosyl-L-methionine (MNXM1363767; chebi:59789), C15H23N6O5S, charge 1, SMILES C[S+](CC[C@H]([NH3+])C(=O)[O-])C[C@H]1O[C@@H](N2C=NC3=C2N=CN=C3N)[C@H](O)[C@@H]1O
- norcoclaurine (MNXM1371123; chebi:58482), C16H18NO3, charge 1, SMILES OC1=CC=C(CC2[NH2+]CCC3=C2C=C(O)C(O)=C3)C=C1
EC numbers: 2.1.1.128 ((RS)-norcoclaurine 6-O-methyltransferase)

The same reaction in each source database:
- KEGG R05162 (S-adenosyl-L-methionine:(RS)-norcoclaurine 6-O-methyltransferase): S-Adenosyl-L-methionine + (R,S)-Norcoclaurine <=> S-Adenosyl-L-homocysteine + (R,S)-Coclaurine
- Rhea 19941: norcoclaurine + S-adenosyl-L-methionine = coclaurine + S-adenosyl-L-homocysteine + H(+)
- ModelSEED rxn03500 (S-Adenosyl-L-methionine:(RS)-norcoclaurine 6-O-methyltransferase; (RS)-norcoclaurine 6-O-methyltransferase; R05162; S-adenosyl-L-methionine:(RS)-norcoclaurine 6-O-methyltransferase): S-Adenosyl-L-methionine + Norcoclaurine = S-Adenosyl-homocysteine + H+ + Coclaurine
